A KEGG BRITE hierarchy (part 11 of 11)

Enzymes
      D10993 Tucidinostat (JAN/USAN/INN)
      D11319 Fimepinostat (USAN/INN)
    HDAC11 [HSA:79885] [KO:K11418]
      D09357 Mocetinostat dihydrobromide (USAN)
      D09641 Mocetinostat (USAN/INN)
  Fatty acid amide hydrolase [EC:3.5.1.99]
    FAAH [HSA:2166] [KO:K15528]
      D13114 Irafamdastat (USAN)
  Arginase [EC:3.5.3.1]
    ARG1 [HSA:383] [KO:K01476]
      D11792 Numidargistat (USAN/INN)
    ARG1* [HSA_VAR:383v1] [HSA:383] [KO:K01476]
      D11695 Pegzilarginase (USAN/INN)
  Adenosine deaminase [EC:3.5.4.4]
    ADA [HSA:100] [KO:K01488]
      D00155 Pentostatin (JAN/USAN/INN)
    ADA* [HSA_VAR:100v1] [HSA:100] [KO:K01488]
      D11017 Elapegademase (USAN/INN)
  Cytidine deaminase [EC:3.5.4.5]
    CDA [HSA:978] [KO:K01489]
      D11679 Cedazuridine (USAN/INN)
  ATPase [EC:3.6.3.-]
    ATP1A [HSA:476 477 478 480] [KO:K01539]
      D06881 Acetyldigitoxin (INN)
      D07555 Acetyldigoxin
      D00297 Digitoxin (JAN/USP/INN)
      D00298 Digoxin (JP19/USP)
      D01972 Lanatoside C (JAN/INN)
      D01240 Deslanoside (JP19/USP/INN)
      D09847 Metildigoxin (INN)
      D02587 Metildigoxin (JP19)
      D07147 Gitoformate (INN)
      D01379 Proscillaridin (JAN/USAN/INN)
      D00112 G-Strophanthin (JAN)
      D00645 Bretylium tosylate (USP)
      D07520 Bepridil (INN)
      D00631 Bepridil hydrochloride (USAN)
      D07556 beta-Acetyldigoxin
    ATP2A [HSA:487 488 489] [KO:K05853]
      D10715 Mipsagargin (USAN/INN)
    ATP4 [HSA:495 496] [KO:K01542 K01543]
      D00455 Omeprazole (JP19/USP/INN)
      D01207 Omeprazole sodium (USAN)
      D05261 Omeprazole sodium injection (JAN)
      D05259 Omeprazole magnesium (USP)
      D05353 Pantoprazole (USAN/INN)
      D02593 Pantoprazole sodium (USP)
      D00355 Lansoprazole (JP19/USP/INN)
      D08463 Rabeprazole (INN)
      D00724 Rabeprazole sodium (JP19/USP)
      D07917 Esomeprazole (INN)
      D01984 Esomeprazole magnesium (USP)
      D04056 Esomeprazole sodium (USAN)
      D09339 Esomeprazole potassium (USAN)
      D10120 Esomeprazole strontium (USAN)
      D11114 Esomeprazole magnesium dihydrate
      D08903 Dexlansoprazole (INN/USAN)
      D12816 Dexlansoprazole sesquihydrate
      D11784 Vonoprazan (USAN/INN)
      D10466 Vonoprazan fumarate (JAN/USAN)
      D12246 Tegoprazan (INN)
      D13012 Fexuprazan (INN)
      D13013 Ilaprazole (INN)
      D13240 Zastaprazan (INN)
      D01920 Tenatoprazole (JAN/INN)
      D05722 Revaprazan hydrochloride (USAN)
      D05900 Timoprazole (INN)
      D05901 Picoprazole (INN)
      D05906 Leminoprazole (INN)
      D09837 Penaprazole sodium hydrate (JAN)
      D13197 Linaprazan glurate (USAN/INN)
      D13198 Linaprazan glurate hydrochloride (USAN)
Lyases (EC4)
  Carboxy-lyases [EC:4.1.1.-]
    GAD [HSA:2571 2572] [KO:K01580]
      D00399 Valproic acid (USP)
      D00304 Divalproex sodium (USP)
      D00710 Valproate sodium (USAN)
      D08667 Calcium valproate
    ODC1 [HSA:4953] [KO:K01581]
      D07883 Eflornithine (INN)
      D00829 Eflornithine hydrochloride (USAN)
    HDC [HSA:3067] [KO:K01590]
      D07405 Tritoqualine (INN)
      D03158 Brocresine (USAN/INN)
    DDC [HSA:1644] [KO:K01593]
      D00558 Carbidopa (USP)
      D01653 Benserazide hydrochloride (JP19)
      D03082 Benserazide (USAN/INN)
      D04997 Methyldopate hydrochloride (USP)
    DDC* [HSA_VAR:1644v1] [HSA:1644] [KO:K01593]
      D12407 Eladocagene exuparvovec (USAN/INN)
    AMD1 [HSA:262] [KO:K01611]
      D07258 Mitoguazone (INN)
    GGCX [HSA:2677] [KO:K10106]
      D07457 Anisindione (INN)
  Aldehyde-lyases [EC:4.1.2.-]
    CA [HSA:759 760 761 762 763 11238 765 766 767 768 771 377677 23632] [KO:K01672 K18245 K18246]
      D01822 Clofenamide (JAN/INN)
      D00218 Acetazolamide (JP19/USP/INN)
      D01196 Acetazolamide sodium (JAN)
      D00518 Dichlorphenamide (USP)
      D07871 Dorzolamide (INN)
      D00653 Dorzolamide hydrochloride (JP19/USP)
      D00655 Methazolamide (JAN/USP/INN)
      D02441 Ethoxzolamide
      D03845 Sezolamide hydrochloride (USAN)
    CA2 [HSA:760] [KO:K18245]
      D00537 Topiramate (JAN/USP/INN)
      D00652 Brinzolamide (JAN/USP/INN)
    CA4 [HSA:762] [KO:K18246]
      D00537 Topiramate (JAN/USP/INN)
    CA9 [HSA:768] [KO:K01672]
      D09593 Girentuximab (USAN/INN)
      D09632 Iodine I 124 girentuximab (USAN/INN)
  Hydro-lyases [EC:4.2.1.-]
    CBS [HSA:875] [KO:K01697]
      D12197 Pegtibatinase (USAN)
  Phosphorus-oxygen lyases [EC:4.6.1.-]
    ADCY [HSA:107 108 109 196883 111 112 113 114 115 55811] [KO:K08041 K08042 K08043 K08044 K08045 K08046 K08047 K08048 K08049 K11265]
      D01697 Colforsin daropate hydrochloride (JAN)
      D03584 Colforsin (USAN/INN)
    GUCY1A [HSA:2977 2982] [KO:K12318]
      D01810 Nicorandil (JP19/USAN/INN)
      D11051 Vericiguat (JAN/USAN/INN)
      D09572 Riociguat (JAN/USAN/INN)
      D00517 Amyl nitrite (JP19/USP)
      D07577 Cinaciguat (JAN/INN)
      D11274 Praliciguat (USAN/INN)
      D11475 Olinciguat (USAN/INN)
      D12516 Zagociguat (USAN/INN)
      D13034 Avenciguat (USAN/INN)
      D13309 Nurandociguat (USAN/INN)
    GUCY1B [HSA:2983] [KO:K12319]
      D01810 Nicorandil (JP19/USAN/INN)
      D11051 Vericiguat (JAN/USAN/INN)
      D09572 Riociguat (JAN/USAN/INN)
      D00517 Amyl nitrite (JP19/USP)
      D07577 Cinaciguat (JAN/INN)
      D11274 Praliciguat (USAN/INN)
      D11475 Olinciguat (USAN/INN)
      D12516 Zagociguat (USAN/INN)
      D13034 Avenciguat (USAN/INN)
      D13309 Nurandociguat (USAN/INN)
    GUCY2C [HSA:2984] [KO:K12320]
      D09355 Linaclotide (JAN/USAN)
      D06612 Linaclotide acetate (USAN)
      D09948 Plecanatide (USAN/INN)
      D10976 Recanaclotide (USAN/INN)
      D11233 Dolcanatide (USAN/INN)
  Moco biosynthesis enzyme [EC:4.1.99.2 4.6.1.17]
    MOCS1* [HSA_VAR:4337v1] [HSA:4337] [KO:K20967]
      D11779 Fosdenopterin (USAN)
      D11780 Fosdenopterin hydrobromide (USAN)
Isomerases (EC5)
  Peptidylprolyl isomerase [EC:5.2.1.8]
    PPIA [HSA:5478] [KO:K03767]
      D10087 Alisporivir (USAN)
  Prostaglandin-E synthase [EC:5.3.99.3]
    PTGES [HSA:9536] [KO:K15729]
      D01545 Aceclofenac (JAN/INN)
  Thromboxane-A synthase [EC:5.3.99.5]
    TBXAS1 (CYP5A1) [HSA:6916] [KO:K01832]
      D07140 Picotamide (BAN)
      D01220 Trapidil (JP19/INN)
      D01683 Ozagrel hydrochloride hydrate (JAN)
      D01684 Ozagrel sodium (JP19)
      D03661 Dazmegrel (USAN/INN)
      D03663 Dazoxiben hydrochloride (USAN)
      D04276 Furegrelate sodium (USAN)
      D05502 Pirmagrel (USAN/INN)
      D05727 Ridogrel (USAN/INN)
      D06077 Terbogrel (USAN/INN)
      D08327 Ozagrel (INN)
  DNA topoisomerase [EC:5.99.1.-]
    TOP1 [HSA:7150] [KO:K03163]
      D08618 Topotecan (BAN)
      D02168 Topotecan hydrochloride (USAN)
      D08086 Irinotecan (INN)
      D01061 Irinotecan hydrochloride (USP)
      D10642 Irinotecan sucrosofate (USAN)
      D10367 Etirinotecan pegol (USAN/INN)
      D10422 Etirinotecan pegol tetrahydrochloride (USAN)
      D10427 Etirinotecan pegol tetratriflutate (USAN)
      D03225 Belotecan hydrochloride (USAN)
      D02756 Aclarubicin (USAN/INN)
      D01911 Aclarubicin hydrochloride (JP19)
      D11529 Trastuzumab deruxtecan (USAN/INN)
      D10985 Sacituzumab govitecan (USAN/INN)
      D12359 Datopotamab deruxtecan (USAN/INN)
      D12184 Patritumab deruxtecan (USAN/INN)
      D12753 Ifinatamab deruxtecan (USAN/INN)
      D01432 Exatecan mesylate (USAN)
      D03954 Edotecarin (USAN/INN)
      D03977 Elsamitrucin (USAN/INN)
      D04031 Rubitecan (USAN/INN)
      D04822 Lurtotecan dihydrochloride (USAN)
      D05385 Pegamotecan (USAN)
      D09327 Cositecan (USAN)
      D09679 Tenifatecan (USAN/INN)
      D10464 Firtecan pegol (USAN/INN)
      D12919 Samrotecan (USAN/INN)
      D12927 Puxitatug samrotecan (USAN/INN)
      D12977 Pamirtecan (USAN)
      D12978 Trastuzumab pamirtecan (USAN)
      D13047 Brengitecan (USAN)
      D13053 Izalontamab brengitecan (USAN/INN)
      D13067 Tilatamig samrotecan (USAN/INN)
      D13069 Raludotatug deruxtecan (USAN/INN)
      D13150 Tocentecan (USAN/INN)
      D13151 Sonditecan (USAN)
      D13202 Precemtabart tocentecan (USAN/INN)
      D13287 Tusamitamab sonditecan (USAN)
      D13289 Torvutatug samrotecan (USAN/INN)
      D13317 Pelitecan (USAN)
    TOP2 [HSA:7153 7155] [KO:K03164]
      D00125 Etoposide (JP19/USP/INN)
      D04107 Etoposide phosphate (USAN)
      D02698 Teniposide (USP/INN)
      D03899 Doxorubicin (USAN/INN)
      D01275 Doxorubicin hydrochloride (JP19/USP)
      D07776 Daunorubicin (INN)
      D01264 Daunorubicin hydrochloride (JP19/USP)
      D10787 Daunorubicin citrate
      D07901 Epirubicin (INN)
      D02214 Epirubicin hydrochloride (JP19/USP)
      D02756 Aclarubicin (USAN/INN)
      D01911 Aclarubicin hydrochloride (JP19)
      D06386 Zorubicin hydrochloride (USAN)
      D08062 Idarubicin (INN)
      D01747 Idarubicin hydrochloride (JP19/USP)
      D08224 Mitoxantrone (INN)
      D02166 Mitoxantrone hydrochloride (JAN/USP)
      D01885 Pirarubicin (JP19/INN)
      D08386 Pirarubicin hydrochloride
      D02697 Valrubicin (USP/INN)
      D08854 Amrubicin (USAN/INN)
      D07100 Amrubicin hydrochloride (JAN/USAN)
      D05522 Pixantrone (USAN/INN)
      D09654 Pixantrone dimaleate (USAN)
      D02321 Amsacrine (USAN/INN)
      D08024 Vosaroxin (USAN)
      D03730 Dexrazoxane (JAN/USAN/INN)
      D07807 Dexrazoxane hydrochloride
      D01404 Sobuzoxane (JAN)
      D03220 Becatecarin (USAN/INN)
      D03602 Crisnatol mesylate (USAN)
      D03977 Elsamitrucin (USAN/INN)
      D04262 Fostriecin sodium (USAN)
      D04498 Idronoxil (USAN/INN)
      D04685 Ledoxantrone trihydrochloride (USAN)
      D04783 Losoxantrone hydrochloride (USAN)
      D04914 Menogaril (USAN/INN)
      D05054 Mitindomide (USAN/INN)
      D05510 Piroxantrone hydrochloride (USAN)
      D06059 Teloxantrone hydrochloride (USAN)
      D06167 Tirapazamine (USAN/INN)
      D06190 Topixantrone (USAN/INN)
      D08871 Berubicin hydrochloride (USAN)
      D08981 Quarfloxin (USAN)
      D10090 Amonafide (USAN)
      D10091 Amonafide l-malate (USAN)
      D10383 Aldoxorubicin (USAN/INN)
      D10384 Aldoxorubicin Hydrochloride (USAN)
      D12844 Naxtarubicin (USAN)
Ligases (EC6)
  Aminoacyl tRNA synthase [EC:6.1.1.-]
    EPRS1 [HSA:2058] [KO:K14163]
      D12794 Bersiporocin (USAN/INN)
      D12795 Bersiporocin hydrochloride (USAN)
    HARS [HSA:23438 3035] [KO:K01892]
      D12612 Efzofitimod (INN)
  Ubiquitin activating enzyme [EC:6.2.1.45]
    UBLE1 [HSA:10055 10054] [KO:K10684 K10685]
      D12268 Subasumstat (USAN/INN)
  GART [EC:6.3.4.13 2.1.2.2 6.3.3.1]
    GART [HSA:2618] [KO:K11787]
      D07472 Pemetrexed (INN)
      D03828 Pemetrexed disodium (USAN)
      D06503 Pemetrexed sodium hydrate (JAN)
      D10596 Pemetrexed sodium hemipentahydrate (JAN)
      D11352 Pemetrexed tromethamine (USAN)
      D13147 Pemetrexed dipotassium heptahydrate
      D04766 Lometrexol sodium (USAN)
      D05400 Pelitrexol (USAN/INN)
  Carbamoyl-phosphate synthase [EC:6.3.4.16]
    CPS1 [HSA:1373] [KO:K01948]
      D07130 Carglumic acid (JAN/USAN/INN)
  Acetyl-CoA carboxylase [EC:6.4.1.2]
    ACACA [HSA:31] [KO:K11262]
      D11186 Olumacostat glasaretil (USAN/INN)
      D11640 Firsocostat (USAN/INN)
      D11902 Clesacostat (USAN)
      D11903 Clesacostat tromethamine (USAN)
    ACACB [HSA:32] [KO:K01946]
      D11186 Olumacostat glasaretil (USAN/INN)
      D11640 Firsocostat (USAN/INN)
      D11902 Clesacostat (USAN)
      D11903 Clesacostat tromethamine (USAN)

Nucleic acids
RNAs
  MicroRNAs
    MIR155 [HSA:406947] [KO:K17009]
      D11163 Cobomarsen (USAN/INN)
      D11164 Cobomarsen sodium (USAN)

Not elsewhere classified
Genetic information processing
  Transcription factor
    NFE2L2 [HSA:4780] [KO:K05638]
      D10964 Omaveloxolone (USAN/INN)
    AHR [HSA:196] [KO:K09093]
      D11365 Tapinarof (JAN/USAN)
    HIF1A [HSA:3091] [KO:K08268]
      D10464 Firtecan pegol (USAN/INN)
    HIF2A (EPAS1) [HSA:2034] [KO:K09095]
      D11954 Belzutifan (JAN/USAN/INN)
      D13003 Imdatifan (USAN/INN)
      D13257 Casdatifan (USAN/INN)
    MYC [HSA:4609] [KO:K04377]
      D08956 Omacetaxine mepesuccinate (USAN)
    SP1 [HSA:6667] [KO:K04684]
      D09014 Terameprocol (INN/USAN)
    EGR1 [HSA:1958] [KO:K09203]
      D11286 Brivoligide sodium (USAN)
      D11341 Brivoligide (USAN)
    WT1 (WT33) [HSA:7490] [KO:K09234]
      D11057 Adegrapepimut-S (USAN)
      D11058 Adegramotide acetate (JAN)
      D11059 Elatipepimut-S (USAN)
      D11060 Nelatimotide trifluoroacetate (JAN)
    BCL6 [HSA:604] [KO:K15618]
      D13288 Toviblideg (USAN)
    NANOG [HSA:79923] [KO:K10164]
      D10903 Amcasertib (USAN/INN)
    NFKB1 [HSA:4790] [KO:K02580]
      D01146 Iguratimod (JAN/INN)
      D12932 Bezisterim (USAN/INN)
    STAT3 [HSA:6774] [KO:K04692]
      D10717 Napabucasin (JAN/USAN/INN)
    TP53 (p53) [HSA:7157] [KO:K04451]
      D08887 Cenersen sodium (USAN)
    TP53* (p53) [HSA_VAR:7157v1] [HSA:7157] [KO:K04451]
      D12982 Rezatapopt (USAN/INN)
    RELA (NKFB3, p65) [HSA:5970] [KO:K04735]
      D12181 Edasalonexent (USAN/INN)
    IKZF1/3 [HSA:10320 22806] [KO:K09220]
      D12858 Zelebrudomide (USAN)
  Translation factor
    EIF2B [HSA:1967 8892 8891 8890 8893] [KO:K03239 K03754 K03241 K03680 K03240]
      D13118 Fosigotifator (USAN/INN)
      D13119 Fosigotifator sodium tromethamine (USAN)
    EIF2S2 [HSA:8894] [KO:K03238]
      D13104 Comtifator (USAN)
    EIF4A3 [HSA:9775] [KO:K13025]
      D11837 Zotatifin (USAN/INN)
    EIF4E [HSA:1977] [KO:K03259]
      D10614 Briciclib (USAN/INN)
      D10694 Briciclib sodium (USAN)
  Chaperone and folding catalyst
    HSP90 [HSA:3320 3326 7184] [KO:K04079 K09487]
      D06554 Alvespimycin hydrochloride (USAN)
      D06650 Tanespimycin (USAN)
      D09375 Retaspimycin (USAN/INN)
      D09376 Retaspimycin hydrochloride (USAN)
      D10126 Ganetespib (USAN)
      D10646 Luminespib (USAN/INN)
      D10647 Luminespib mesylate (USAN)
      D10719 Onalespib (USAN/INN)
      D11766 Onalespib lactate (USAN)
      D11920 Pimitespib (JAN)
    HSP90B1 (GP96) [HSA:7184] [KO:K09487]
      D06667 Vitespen (USAN)
    CLU [HSA:1191] [KO:K17252]
      D09403 Custirsen sodium (USAN)
    APCS (SAP) [HSA:325] [KO:K23267]
      D11464 Miridesap (USAN/INN)
      D11471 Dezamizumab (USAN/INN)
      D12402 Zinpentraxin alfa (USAN/INN)
  Spliceosome
    NCBP [HSA:4686 22916 392517] [KO:K12882 K12883]
      D12345 Obefazimod (USAN)
    SMN1 [HSA:6606] [KO:K13129]
      D11559 Onasemnogene abeparvovec (USAN/INN)
    SMN2 [HSA:6607] [KO:K13129]
      D10881 Nusinersen (USAN/INN)
      D10791 Nusinersen sodium (JAN)
      D11406 Risdiplam (JAN/USAN/INN)
      D12272 Branaplam (USAN/INN)
      D12273 Branaplam hydrochloride (USAN)
Environmental information processing
  G protein
    RAC1 [HSA:5879] [KO:K04392]
      D11032 Plitidepsin (INN)
    KRAS [HSA:3845] [KO:K07827]
      D12639 Divarasib (USAN/INN)
      D12640 Divarasib adipate (USAN)
      D12853 Olomorasib (USAN)
      D13352 Elisrasib
    KRAS* [HSA_VAR:3845v1] [HSA:3845] [KO:K07827]
      D12055 Sotorasib (JAN/USAN)
      D12301 Adagrasib (USAN/INN)
      D13038 Opnurasib (USAN/INN)
      D13250 Zoldonrasib (USAN/INN)
      D13265 Daraxonrasib (USAN/INN)
      D13266 Elironrasib (USAN/INN)
      D13267 Debecarasib (USAN)
  Signaling adaptor
    ARRB [HSA:408 409] [KO:K04439]
      D11214 Oliceridine (USAN/INN)
    GRB2 [HSA:2885] [KO:K04364]
      D11165 Prexigebersen (USAN/INN)
  mTOR signaling
    CASTOR [HSA:652968 729438] [KO:K23080 K23081]
      D11183 Sapanisertib (USAN/INN)
  Wnt signaling
    SOST [HSA:50964] [KO:K16834]
      D10156 Romosozumab (USAN)
      D10094 Blosozumab (USAN)
      D13105 Setrusumab (USAN/INN)
    RSPO3 [HSA:84870] [KO:K23098]
      D11369 Rosmantuzumab (USAN)
    CTNNB1 [HSA:1499] [KO:K02105]
      D12445 Foscenvivint (JAN/INN)
    SFRP4 [HSA:6424] [KO:K02185]
      D13162 Remigromig (USAN)
  Notch signaling
    NOTCH1 [HSA:4851] [KO:K02599]
      D11151 Crenigacestat (USAN/INN)
      D11229 Brontictuzumab (USAN/INN)
    NOTCH2 [HSA:4853] [KO:K20994]
      D11775 Tarextumab (USAN/INN)
    NOTCH3 [HSA:4854] [KO:K20995]
      D11775 Tarextumab (USAN/INN)
    DLL3 [HSA:10683] [KO:K06051]
      D12234 Tarlatamab (USAN)
      D10981 Rovalpituzumab tesirine (USAN/INN)
      D11117 Rovalpituzumab (USAN)
      D13161 Peluntamig (USAN/INN)
      D13251 Zocilurtatug (USAN)
      D13282 Gocatamig (USAN/INN)
    DLL4 [HSA:54567] [KO:K06051]
      D10353 Demcizumab (USAN/INN)
      D10460 Enoticumab (USAN/INN)
      D11126 Navicixizumab (USAN/INN)
      D11642 Dilpacimab (USAN/INN)
  TGF-beta signaling
    SMAD7 [HSA:4092] [KO:K19631]
      D10955 Mongersen sodium (USAN)
      D10956 Mongersen (INN)
    LRRC32 [HSA:2615] [KO:K26316]
      D12793 Livmoniplimab (USAN/INN)
  Calcium signaling
    CALM [HSA:801 805 808 810 91860 51806 163688] [KO:K02183]
      D04789 Lubeluzole (USAN/INN)
Cellular process
  Cell cycle
    CCND1 [HSA:595] [KO:K04503]
      D08956 Omacetaxine mepesuccinate (USAN)
  Apoptosis
    BCL2 [HSA:596] [KO:K02161]
      D08290 Oblimersen (INN)
      D05216 Oblimersen sodium (USAN)
      D08954 Obatoclax mesylate (USAN)
      D12883 Sonrotoclax (USAN/INN)
      D13082 Surzetoclax (USAN/INN)
    BCL2* [HSA_VAR:596v1] [HSA:596] [KO:K02161]
      D10679 Venetoclax (JAN/USAN/INN)
    BCL2L [HSA:598 599 4170 597] [KO:K04570 K02163 K02539 K02162]
      D09935 Navitoclax (JAN/USAN/INN)
      D09936 Navitoclax dihydrochloride (USAN)
    MCL1 [HSA:4170] [KO:K02539]
      D08956 Omacetaxine mepesuccinate (USAN)
      D11962 Murizatoclax (USAN/INN)
      D11963 Tapotoclax (USAN/INN)
      D13131 Zamzetoclax (USAN/INN)
  Membrane trafficking
    GPNMB [HSA:10457] [KO:K20732]
      D09623 Glembatumumab (USAN/INN)
      D09912 Glembatumumab vedotin (USAN)
    MSLN [HSA:10232] [KO:K20733]
      D09767 Amatuximab (USAN)
    RTN4 [HSA:57142] [KO:K20720]
      D10331 Ozanezumab (USAN/INN)
    SNCA [HSA:6622] [KO:K04528]
      D11420 Prasinezumab (USAN/INN)
      D11467 Cinpanemab (USAN)
      D12796 Minzasolmin (USAN/INN)
      D12965 Indenebart (USAN/INN)
      D13126 Amlenetug (USAN/INN)
    LINGO1 [HSA:84894] [KO:K23533]
      D11767 Opicinumab (USAN/INN)
    SORT1 [HSA:6272] [KO:K12388]
      D12427 Latozinemab (USAN/INN)
      D12580 Sudotaxel zendusortide (USAN/INN)
      D12581 Zendusortide (USAN/INN)
      D13210 Nivisnebart (USAN/INN)
    PMEL (gp100) [HSA:6490] [KO:K17304]
      D12296 Tebentafusp (USAN/INN)
  Cytoskeleton
    MYL2 [HSA:4633] [KO:K10351]
      D12253 Aficamten (USAN/INN)
      D12949 Delocamten (USAN)
    MYL3 [HSA:4634] [KO:K12749]
      D12253 Aficamten (USAN/INN)
      D12949 Delocamten (USAN)
    MYL4 [HSA:4635] [KO:K12750]
      D12253 Aficamten (USAN/INN)
      D12949 Delocamten (USAN)
    MYH [HSA:4619 4620 4621 4622 57644 4626 8735 22989] [KO:K24220]
      D12902 Sevasemten (USAN/INN)
    MYH6_7 [HSA:4624 4625] [KO:K17751]
      D04510 Imciromab pentetate (USAN)
      D12253 Aficamten (USAN/INN)
      D12949 Delocamten (USAN)
    MYH7 [HSA:4625] [KO:K17751]
      D12265 Mavacamten (JAN/USAN/INN)
    TNNC1 [HSA:7134] [KO:K05865]
      D12804 Nelutroctiv (USAN/INN)
    TNNC2 [HSA:7125] [KO:K12042]
      D11363 Reldesemtiv (USAN)
    TNNI2 [HSA:7136] [KO:K12043]
      D11363 Reldesemtiv (USAN)
    TNNI3 [HSA:7137] [KO:K12044]
      D12804 Nelutroctiv (USAN/INN)
    TNNT2 [HSA:7139] [KO:K12045]
      D12804 Nelutroctiv (USAN/INN)
    TNNT3 [HSA:7140] [KO:K12046]
      D11363 Reldesemtiv (USAN)
    DMD [HSA:1756] [KO:K10366]
      D10114 Drisapersen (USAN)
      D10115 Drisapersen sodium (JAN/USAN)
      D11918 Renadirsen sodium (JAN)
      D12966 Brogidirsen (JAN/USAN/INN)
    DMD* [HSA_VAR:1756v1] [HSA:1756] [KO:K10366]
      D09900 Eteplirsen (USAN/INN)
      D11707 Golodirsen (USAN/INN)
      D11528 Viltolarsen (JAN/USAN)
      D11988 Casimersen (USAN/INN)
      D12633 Delandistrogene moxeparvovec (USAN/INN)
      D13292 Zeleciment rostudirsen (USAN/INN)
    TUBB [HSA:10381 10382 10383 203068 347688 347733 7280 81027 84617] [KO:K07375]
      D11691 Tirbanibulin (JAN/USAN/INN)
      D11692 Tirbanibulin mesylate (USAN)
      D08675 Vinblastine (INN)
      D01068 Vinblastine sulfate (JP19/USP)
      D08679 Vincristine (INN)
      D02197 Vincristine sulfate (JP19/USP)
      D06304 Vindesine (USAN/INN)
      D01769 Vindesine sulfate (JAN/USAN)
      D08680 Vinorelbine (INN)
      D01935 Vinorelbine tartrate (USP)
      D09032 Vinflunine ditartrate (USAN)
      D00491 Paclitaxel (JAN/USP/INN)
      D07866 Docetaxel (JAN/INN)
      D02165 Docetaxel (USP)
      D05333 Paclitaxel poliglumex (USAN/INN)
      D09755 Cabazitaxel (USAN/INN)
      D10452 Cabazitaxel acetonate (JAN)
      D04645 Ixabepilone (JAN/USAN/INN)
      D09980 Trastuzumab emtansine (USAN/INN)
      D09587 Brentuximab vedotin (USAN/INN)
      D11525 Enfortumab vedotin (USAN)
      D11595 Belantamab mafodotin (USAN)
      D11814 Tisotumab vedotin (USAN/INN)
      D10954 Mirvetuximab soravtansine (USAN/INN)
      D04066 Estramustine (USAN/INN)
      D02398 Estramustine phosphate sodium (USAN)
      D06397 Estramustine phosphate sodium hydrate (JAN)
      D08914 Eribulin mesylate (USAN)
      D00570 Colchicine (JP19/USP)
      D01919 Soblidotin (JAN/INN)
      D03059 Batabulin sodium (USAN)
      D03364 Cantuzumab mertansine (USAN)
      D04864 Maytansine (USAN)
      D05062 Mivobulin isethionate (USAN)
      D06001 Taltobulin (USAN/INN)
      D06009 Tasidotin hydrochloride (USAN)
      D06305 Vinepidine sulfate (USAN)
      D06306 Vinglycinate sulfate (USAN)
      D06307 Vinleurosine sulfate (USAN)
      D06308 Vinrosidine sulfate (USAN)
      D06309 Vinzolidine sulfate (USAN)
      D06560 Batabulin (USAN/INN)
      D06576 Cevipabulin fumarate (USAN)
      D08889 Cevipabulin succinate (USAN)
      D09691 Vedotin (USAN)
      D09912 Glembatumumab vedotin (USAN)
      D09927 Lorvotuzumab mertansine (USAN/INN)
      D10013 Indibulin (USAN/INN)
      D10029 Verubulin (USAN/INN)
      D10030 Verubulin hydrochloride (USAN)
      D10073 Lexibulin (USAN)
      D10454 Cantuzumab ravtansine (USAN/INN)
      D11228 Soravtansine (USAN)
      D11232 Denintuzumab mafodotin (USAN/INN)
      D11238 Lifastuzumab vedotin (USAN/INN)
      D11494 Lisavanbulin (USAN/INN)
      D11681 Avanbulin (USAN/INN)
      D12183 Farletuzumab ecteribulin (USAN)
      D12210 Ozuriftmab vedotin (USAN)
      D12220 Mecbotamab vedotin
      D12310 Tusamitamab ravtansine (USAN/INN)
      D12519 Sabizabulin (USAN/INN)
      D12520 Sabizabulin hydrochloride (USAN)
      D12582 Opadotin (USAN)
      D12583 Anvatabart opadotin (USAN/INN)
      D12916 Oberotatug ravtansine (USAN/INN)
      D12989 Disitamab vedotin (USAN/INN)
      D13007 Sigvotatug vedotin (USAN/INN)
      D13164 Sonesitatug vedotin (USAN/INN)
      D13340 Ixotatug vedotin (USAN/INN)
    KIF11 [HSA:3832] [KO:K10398]
      D04640 Ispinesib mesylate (USAN)
      D09636 Litronesib (USAN/INN)
    MAPT (TAU) [HSA:4137] [KO:K04380]
      D11427 Hydromethylthionine (USAN/INN)
      D11384 Hydromethylthionine mesylate (USAN)
      D11210 Flortaucipir F 18 (USAN)
      D11293 Gosuranemab (USAN)
      D11533 Zagotenemab (USAN)
      D11687 Semorinemab (USAN/INN)
      D11840 Tilavonemab (USAN/INN)
      D12228 Bepranemab (USAN/INN)
      D12636 Posdinemab (USAN/INN)
      D12848 Etalanetug (USAN)
    FLNA [HSA:2316] [KO:K04437]
      D12003 Simufilam (USAN)
      D12004 Simufilam hydrochloride (USAN)
  Ubiquitin system
    NAE1 [HSA:8883] [KO:K04532]
      D10413 Pevonedistat (USAN/INN)
      D10654 Pevonedistat hydrochloride (JAN/USAN)
    KEAP1 [HSA:9817] [KO:K10456]
      D03846 Dimethyl fumarate (JAN/USAN)
    DIABLO (SMAC) [HSA:56616] [KO:K10522]
      D12565 Xevinapant (JAN/USAN/INN)
    CRBN [HSA:51185] [KO:K11793]
      D12000 Mezigdomide (JAN/USAN)
      D12324 Golcadomide (USAN/INN)
      D12832 Golcadomide hydrochloride (JAN/USAN)
      D12933 Cemisidomide (USAN/INN)
    RAD51 [HSA:5888] [KO:K04482]
      D12558 Emzadirib (USAN)
  Chromatin
    BMI1 [HSA:648] [KO:K11459]
      D11889 Unesblin (USAN)
    MEN1 [HSA:4221] [KO:K14970]
      D12728 Revumenib (USAN/INN)
      D12729 Revumenib citrate (USAN)
      D12419 Ziftomenib (USAN/INN)
      D12727 Icovamenib (USAN)
      D13193 Enzomenib (USAN/INN)
      D13194 Enzomenib tartrate (JAN/USAN)
      D13254 Bleximenib (USAN/INN)
      D13255 Bleximenib besylate (USAN)
    EED [HSA:8726] [KO:K11462]
      D12782 Pociredir (USAN/INN)
  Cilia formation
    CEP290 [HSA:80184] [KO:K16533]
      D12488 Sepofarsen (USAN/INN)
Organismal systems
  Acute phase protein
    SAA [HSA:6288 6289] [KO:K17310]
      D12482 Anselamimab (USAN/INN)
  Immune system
    FCGRT [HSA:2217] [KO:K24019]
      D11876 Efgartigimod alfa (USAN/INN)
      D12182 Rozanolixizumab (USAN/INN)
      D11666 Nipocalimab (USAN)
      D11983 Batoclimab (USAN/INN)
      D12144 Orilanolimab (USAN/INN)
      D13284 Imeroprubart (USAN/INN)
    FCGR2B (CD32) [HSA:2213] [KO:K12560]
      D11339 Valziflocept (USAN)
    FCER1A [HSA:2205] [KO:K08089]
      D05251 Omalizumab (USAN/INN)
      D03095 Benzylpenicilloyl polylysine (USP)
    FCER1G [HSA:2207] [KO:K07983]
      D03095 Benzylpenicilloyl polylysine (USP)
    FCRL5 [HSA:83416] [KO:K06727]
      D11984 Cevostamab (USAN/INN)
    ALOX5AP [HSA:241] [KO:K20735]
      D05671 Quiflapon sodium (USAN)
      D06664 Veliflapon (USAN/INN)
      D10069 Fiboflapon (USAN)
      D10122 Fiboflapon sodium (USAN)
    LGALS3 [HSA:3958] [KO:K06831]
      D11495 Belapectin (USAN)
      D12221 Olitigaltin (USAN)
      D12763 Selvigaltin (USAN/INN)
    MAGEA4 [HSA:4103] [KO:K24127]
      D12951 Afamitresgene autoleucel (USAN/INN)
  Circulatory system
    HBA [HSA:3039 3040] [KO:K13822]
      D03436 Cellulose, oxidized (JAN/USP)
      D06456 Cellulose, oxidized regenerated (USP)
    HBB [HSA:3043] [KO:K13823]
      D03436 Cellulose, oxidized (JAN/USP)
      D06456 Cellulose, oxidized regenerated (USP)
    ALB [HSA:213] [KO:K16141]
      D12823 Tarperprumig (USAN/INN)
      D13054 Lunsekimig (USAN/INN)
      D13155 Donzakimig (USAN/INN)
      D13160 Galvokimig (USAN/INN)
      D13227 Sonelokimab (USAN/INN)
      D13282 Gocatamig (USAN/INN)
      D13359 Velaprumig (USAN/INN)
  Digestive system
    MTTP [HSA:4547] [KO:K14463]
      D09637 Lomitapide (USAN/INN)
      D09638 Lomitapide mesylate (USAN)
      D05060 Mitratapide (USAN/INN)
    APOB [HSA:338] [KO:K14462]
      D08946 Mipomersen sodium (USAN)
    APOC3 [HSA:345] [KO:K08759]
      D11648 Volanesorsen (USAN/INN)
      D11650 Volanesorsen sodium (USAN)
      D13023 Olezarsen sodium (USAN)
      D13206 Plozasiran sodium (JAN/USAN)
    COL7A1 [HSA:1294] [KO:K16628]
      D12632 Beremagene geperpavec (USAN/INN)
      D13121 Prademagene zamikeracel (INN)
    APOL1 [HSA:8542] [KO:K23585]
      D12964 Inaxaplin (USAN/INN)
  Nervous system
    SNAP25 [HSA:6616] [KO:K18211]
      D00783 Botulinum toxin type A (JAN)
      D02735 RimabotulinumtoxinB (USAN)
      D10012 Incobotulinumtoxin A (JAN/USAN)
      D10921 DaxibotulinumtoxinA (USAN)
      D10949 LetibotulinumtoxinA (USAN)
      D11405 PrabotulinumtoxinA (USAN)
      D13305 Corabotase (USAN)
    RGMA [HSA:56963] [KO:K23096]
      D11355 Elezanumab (USAN/INN)
      D12649 Unasnemab (USAN/INN)
    HTT [HSA:3064] [KO:K04533]
      D12970 Votoplam (USAN/INN)
    HTT* [HSA_VAR:3064v1] [HSA:3064] [KO:K04533]
      D12012 Tominersen sodium (JAN)
      D12013 Tominersen (USAN/INN)
    APP [HSA:351] [KO:K04520]
      D12873 Sabirnetug (USAN/INN)
      D13075 Usilnetug (USAN/INN)
    Amyloid beta [CPD:C16514 C16515] [HSA:351] [KO:K04520]
      D11678 Lecanemab (USAN)
    TMEM97 (S2R) [HSA:27346] [KO:K26171]
      D13086 Zervimesine (USAN)
    TREM2 [HSA:54209] [KO:K14378]
      D12996 Iluzanebart (USAN/INN)
  Sensory system
    RBP4 [HSA:5950] [KO:K18271]
      D12351 Tinlarebant (USAN)
Unclassified
  Newly added
    ADCYAP1 [HSA:116] [KO:K05262]
    CHRFAM7A [HSA:89832] [KO:K04809]
    CLDN6 [HSA:9074] [KO:K06087]
    DLG4 (PSD95) [HSA:1742] [KO:K11828]
    GAD2 [HSA:2572] [KO:K01580]
    GBA2 [HSA:57704] [KO:K17108]
    HMGB1 [HSA:3146] [KO:K10802]
    LRP5 [HSA:4041] [KO:K03068]
    NAGLU [HSA:4669] [KO:K01205]
    NEU2 (SIAL2) [HSA:4759] [KO:K12357]
    OTOF [HSA:9381] [KO:K19949]
    PMEL [HSA:6490] [KO:K17304]
    PRMT5 [HSA:10419] [KO:K02516]
    SFTPB [HSA:6439] [KO:K26067]
    SFTPC [HSA:6440] [KO:K26068]
    TNFSF5 (CD40L, CD154) [HSA:959] [KO:K03161]
    WAS [HSA:7454] [KO:K05747]

This hierarchy is Target-based Classification of Drugs.
KEGG BRITE hierarchy br08310
